Text mining of the figure suggests these Homo sapiens genes: CDH1, C2, SRC

Caption: Sortilin and its soluble form (sSortilin) in colorectal cancer.
Paper: Neurotensin pathway in digestive cancers and clinical applications: an overview. Niki Christou, et al. Cell Death Dis. 2020 Dec;11(12):1027. PMC7710720, F3
Pathway figure: Sortilin and its soluble form (sSortilin) in colorectal cancer
